# PSMC2 (proteasome 26S subunit, ATPase 2)

Organism: Homo sapiens
Source: CollecTRI2
Regulator class: candidate transcription cofactor
Content: signed links from curated resources and from text mining of abstracts (ExTRI2); counts in brackets are statements of an increase or a decrease

Activated targets (7):
- AKT1 (AKT serine/threonine kinase 1): ExTRI2; PMID 34979867
- CCND1 (cyclin D1): ExTRI2; PMID 33718159, 27888613, 34294689
- CDK6 (cyclin dependent kinase 6): ExTRI2; PMID 34979867
- NOS2 (nitric oxide synthase 2): ExTRI2; PMID 22629310
- PTGS2 (prostaglandin-endoperoxide synthase 2): ExTRI2; PMID 22629310
- RPS15A (ribosomal protein S15a): ExTRI2 (3 up, 0 down); PMID 35256584
- TNFRSF10C (TNF receptor superfamily member 10c): ExTRI2; PMID 34716318

Repressed targets (5):
- IGFBP4 (insulin like growth factor binding protein 4): ExTRI2; PMID 34716318
- MAPK9 (mitogen-activated protein kinase 9): ExTRI2; PMID 34979867
- TNFRSF21 (TNF receptor superfamily member 21): ExTRI2; PMID 34716318
- TP53 (tumor protein p53): ExTRI2; PMID 34716318
- CDKN1A (cyclin dependent kinase inhibitor 1A): ExTRI2 (0 up, 3 down); PMID 33718159, 34716318

Targets with no sign in the literature, given a positive sign by the database's default rules (5):
- CCNE2 (cyclin E2): ExTRI2; PMID 27888613
- FN1 (fibronectin 1): ExTRI2; PMID 27888613
- ITGA6 (integrin subunit alpha 6): ExTRI2; PMID 27888613, 34413286
- PLAU (plasminogen activator, urokinase): ExTRI2; PMID 34244472
- TGFBR2 (transforming growth factor beta receptor 2): ExTRI2; PMID 27888613
